O-GlcNAcylation and Its Role in Cancer-Associated Inflammation
O-GlcNAcylation and Its Role in Cancer-Associated Inflammation. Muzi Ouyang, et al. Front Immunol. 2022;13:861559. PMC9010872, F1

Schematic illustration of the hexosamine biosynthesis pathway (HBP) integrating different metabolic intermediates fluxing to UDP-N-Acetlyglucosamine (UDP-GlcNAc). Glucose is phosphorylated by hexokinase yielding glucose-6-phosphate (Glc-6P) which can be converted to fructose-6-phosphate (Fruc-6P) by glucose-6-phosphate isomerase (GPI). Both Glc-6P and Fruc-6P can be metabolized by glycolysis or the HBP. The rate-limiting enzyme of HBP: Glutamine-fructose 6-phosphate aminotransferase (GFPT1 or GFAT) mediates the diverge to HBP, conversing Fruc-6P to glucosamine-6-phosphate (GlcN-6P) from glutamine, the amide donor. Additionally, GFAT mRNA and protein expression was upregulated by saturated fatty acids (palmitate and stearate), whereas inhibition occurs owing to feedback from its enzymatic product GlcN-6P. Next, acetyl-CoA (AcCoA) and GlcN-6P are converted by D-glucosamine-6-phosphate N-Acetyltransferase (GNA1) to CoA and N-Acetylglucosamine-6-phosphate (GlcNAc-6P). After that, another enzyme, GlcNAc phosphomutase (PGM3), converts GlcNAc-6P to N-Acetyl-1-phosphate glucosamine (GlcNAc-1P), employing glucose-1,6-bisphosphate as a co-factor. The nucleoside (UTP) is then added to the sugar by UDP-N-Acetylhexosamine pyrophosphorylase (UAP1) yielding UDP-N-Acetlyglucosamine(UDP-GlcNAc). Glucose-6-phosphate isomerase (GPI); Glutamine-fructose 6-phosphate aminotransferase (GFPT1 or GFAT); D-glucosamine-6-phosphate N-Acetyltransferase (GNA1); GlcNAc phosphomutase (PGM3); Nucleoside (UTP); UDP-N-Acetylhexosamine pyrophosphorylase (UAP1).

Candidate Homo sapiens genes, from OCR of the figure and alias matching: GPI, GFPT1, PGM3, UAP1, OGT, OGA
